SPIB (Spi-B transcription factor (Spi-1/PU.1 related))
Signalling relations curated in SPIKE. Organism: Homo sapiens.

- Member of: ETS TFs (family)
- Downstream: SPIB inhibits (-) XBP1 by transcription regulation [Schmidlin 2008, PMID 18552212]
- Downstream: SPIB inhibits (-) PRDM1 by transcription regulation [Schmidlin 2008, PMID 18552212]
- Interacts with: E2F4 [PMID 12748276]; IRF4 (IP) [PMID 16189514]; E2F2 [PMID 12748276]; E2F3 [PMID 12748276]; MAPK3 [PMID 8632909]; SPI1 [PMID 10196196]; RB1 (IP) [PMID 16189514]; CREBBP [PMID 11864910]; MAPK8 [PMID 8632909]; SPIB [PMID 10196196]; SPIB [PMID 10196196]; TBP (IP) [PMID 10196196, 16713569]; JUN [PMID 10196196]; E2F1 [PMID 12748276]; CSNK2A1 [PMID 8632909, 10618498]